Organism: Citrobacter freundii

Sub-pathway: pyruvate from D-glyceraldehyde 3-phosphate
Step 1 of 5: Glyceraldehyde-3-phosphate dehydrogenase, gene gap, UniProt P24748, EC 1.2.1.12
  D-glyceraldehyde 3-phosphate + phosphate + NAD(+) = (2R)-3-phospho-glyceroyl phosphate + NADH + H(+) [RHEA:10300]
  Location: Cytoplasm
  Function: Catalyzes the oxidative phosphorylation of glyceraldehyde 3-phosphate (G3P) to 1,3-bisphosphoglycerate (BPG) using the cofactor NAD. The first reaction step involves the formation of a hemiacetal intermediate between G3P and a cysteine residue, and this hemiacetal intermediate is then oxidized to a thioester, with concomitant reduction of NAD to NADH. The reduced NADH is then exchanged with the second NAD, and the thioester is attacked by a nucleophilic inorganic phosphate to produce BPG.
  Evidence for the pathway: curator inference

Pathway: glycolysis (carbohydrate degradation) in Citrobacter freundii.
